HSD4, hydroxysteroid dehydrogenase 4 (Arabidopsis thaliana)
===========================================================

Lipid-related gene in the LIPID MAPS Proteome Database (LMP009641). Gene ID 835128. UniProt Q9LUF2.

Synonyms: AtHSD4; HSD4; hydroxysteroid dehydrogenase 4; MFB16.20
Alternate names: hydroxysteroid dehydrogenase 4
EC Number: 1.1.1.-
Similarity: Belongs to the short-chain dehydrogenases/reductases (SDR) family. {ECO:0000305}.
Subcellular Location: Membrane {ECO:0000305}; Single-pass type II membrane protein {ECO:0000305}.
Reactome pathways: Glucocorticoid biosynthesis; Metabolism; Metabolism of lipids and lipoproteins; Metabolism of steroid hormones and vitamin D
GO function: oxidoreductase activity (IEA)
GO process: steroid biosynthetic process (IEA)
GO component: integral component of membrane (IEA)
Domains: Glucose/ribitol dehydrogenase; NAD(P)-binding domain; Short-chain dehydrogenase/reductase SDR; Short-chain dehydrogenase/reductase, conserved site